Reaction: calciol (MNXM1364326) + Reduced flavin (MNXM728242) + O2 (MNXM735438) = calcidiol (MNXM1371240) + Flavin (MNXM729101) + H2O (WATER)
Not balanced or not checked.
Compounds:
- calciol (MNXM1364326; chebi:28940), C27H44O, charge 0, SMILES C=C1CC[C@H](O)C/C1=C/C=C1\CCC[C@]2(C)[C@@H]([C@H](C)CCCC(C)C)CC[C@@H]12
- Reduced flavin (MNXM728242; seedM:cpd21035), C12H11N4O2*, charge 0, SMILES [*]N1C2=CC(C)=C(C)C=C2NC2C(=O)NC(=O)N=C21
- O2 (MNXM735438; chebi:15379), O2, charge 0, SMILES O=O
- calcidiol (MNXM1371240; chebi:17933), C27H44O2, charge 0, SMILES C=C1CC[C@H](O)C/C1=C/C=C1\CCC[C@]2(C)[C@@H]([C@H](C)CCCC(C)(C)O)CC[C@@H]12
- Flavin (MNXM729101; seedM:cpd11630), C12H9N4O2*, charge 0, SMILES [*]N1C2=CC(C)=C(C)C=C2N=C2C(=O)NC(=O)N=C21
- H2O (WATER; mnx:WATER), H2O, charge 0, SMILES [H]O[H]

The same reaction in each source database:
- ModelSEED: O2 + Vitamin D3 + Reduced flavin = H2O + H+ + Calcidiol + Flavin

Names: vitamin D 25-hydroxylase
EC numbers: 1.14.14.24 (vitamin D 25-hydroxylase)
Source identifiers: ModelSEED rxn44356
MetaNetX MNXR185680
